L-arginine biosynthesis in Pseudomonas aeruginosa (strain LESB58)

Class: Amino-acid biosynthesis

Sub-pathway: L-arginine from L-ornithine and carbamoyl phosphate
Step 2 of 3: Argininosuccinate synthase, gene argG (PLES_15081), UniProt B7UVV5, EC 6.3.4.5
  L-citrulline + L-aspartate + ATP = 2-(N(omega)-L-arginino)succinate + AMP + diphosphate + H(+) [RHEA:10932]
  Location: Cytoplasm
  Evidence for the pathway: by sequence model
Step 3 of 3: Argininosuccinate lyase, gene argH (PLES_56571), UniProt B7V5F3, EC 4.3.2.1
  2-(N(omega)-L-arginino)succinate = fumarate + L-arginine [RHEA:24020]
  Location: Cytoplasm
  Evidence for the pathway: by sequence model

Sub-pathway: N(2)-acetyl-L-ornithine from L-glutamate
Step 1 of 4: Amino-acid acetyltransferase, gene argA (PLES_55981), UniProt B7V594, EC 2.3.1.1
  L-glutamate + acetyl-CoA = N-acetyl-L-glutamate + CoA + H(+) [RHEA:24292]
  Location: Cytoplasm
  Evidence for the pathway: by sequence model
Step 2 of 4: Acetylglutamate kinase, gene argB (PLES_57181), UniProt B7V5L4, EC 2.7.2.8
  N-acetyl-L-glutamate + ATP = N-acetyl-L-glutamyl 5-phosphate + ADP [RHEA:14629]
  Location: Cytoplasm
  Function: Catalyzes the ATP-dependent phosphorylation of N-acetyl-L-glutamate.
  Evidence for the pathway: by sequence model
Step 3 of 4: N-acetyl-gamma-glutamyl-phosphate reductase, gene argC (PLES_06411), UniProt B7V620, EC 1.2.1.38
  N-acetyl-L-glutamate 5-semialdehyde + phosphate + NADP(+) = N-acetyl-L-glutamyl 5-phosphate + NADPH + H(+) [RHEA:21588]
  Location: Cytoplasm
  Function: Catalyzes the NADPH-dependent reduction of N-acetyl-5-glutamyl phosphate to yield N-acetyl-L-glutamate 5-semialdehyde.
  Evidence for the pathway: by sequence model
